ZFP30 (Homo sapiens): relations recorded in Comparative Toxicogenomics Database
This database curates links between chemicals and genes. Its gene-to-gene pairs are inferred by rule, often only because both genes are linked to the same chemical, so the cited papers may not show a direct effect.

ZFP30 has its expression controlled by NOG [PMID 27188386].
ZFP30 is affected by 2-palmitoylglycerol [PMID 37199045]; benzo[a]pyrene [PMID 27901495]; cisplatin [PMID 27392435]; dorsomorphin [PMID 27188386]; formaldehyde [PMID 20655997]; gallic acid [PMID 34408198]; phenylmercury acetate [PMID 26272509, 27188386]; temozolomide [PMID 31758290]; trichostatin A [PMID 26272509, 27188386]; valproic acid [PMID 17292431, 23179753, 25979313, 28001369, 29154799]; vanadyl sulfate [PMID 16330358].